Mutation-caused aberrant SNCA to PERK-ATF4 signaling pathway
KEGG network element N01035, Homo sapiens
Type: Variant

[Definition]
SNCA* -| BIP -| EIF2AK3 -> EIF2S1 -> ATF4 => DDIT3

[Steps]
Step 1: SNCA* inhibits BIP (HSPA5).
Step 2: BIP inhibits EIF2AK3.
Step 3: EIF2AK3 acts upstream of EIF2S1.
Step 4: EIF2S1 acts upstream of ATF4.
Step 5: ATF4 induces expression of DDIT3.

[Variants]
  6622v1 (SNCA*)  SNCA mutation

[Genes]
  SNCA; synuclein alpha (GeneID 6622)
  HSPA5; heat shock protein family A (Hsp70) member 5 (GeneID 3309)
  EIF2AK3; eukaryotic translation initiation factor 2 alpha kinase 3 (GeneID 9451)
  EIF2S1; eukaryotic translation initiation factor 2 subunit alpha (GeneID 1965)
  ATF4; activating transcription factor 4 (GeneID 468)
  DDIT3; DNA damage inducible transcript 3 (GeneID 1649)

[Network maps]
  Unfolded protein response (nt06534)
  Parkinson disease (nt06463)
  Pathways of neurodegeneration (nt06466)

[Pathways]
  Parkinson disease (hsa05012)

[Diseases]
  Parkinson disease (H00057)

[References]
  Mercado G et al. An ERcentric view of Parkinson's disease. Trends Mol Med 19:165-75 (2013) doi:10.1016/j.molmed.2012.12.005
  Mercado G et al. ER stress and Parkinson's disease: Pathological inputs that converge into the secretory pathway. Brain Res 1648:626-632 (2016) doi:10.1016/j.brainres.2016.04.042
  Tsujii S et al. Modulation of endoplasmic reticulum stress in Parkinson's disease. Eur J Pharmacol 765:154-6 (2015) doi:10.1016/j.ejphar.2015.08.033
  Shah A et al. Oxyresveratrol exerts ATF4- and Grp78-mediated neuroprotection against endoplasmic reticulum stress in experimental Parkinson's disease. Nutr Neurosci 1-16 (2019) doi:10.1080/1028415X.2019.1613764
